Organism: Homo sapiens
Source: CORUM
Cell line: HEK293 cells
Purification: coimmunoprecipitation; western blot
Reference: PMID 10993067

Subunits (2):
- NCSTN (nicastrin): Nicastrin
- APP (amyloid beta precursor protein): Amyloid-beta precursor protein

Complex: APP(CTF-C83)-NCSTN complex
Nicastrin binds carboxy-terminal derivatives of amyloid-beta precursor protein (C99 and C83) and modulates the production of the amyloid-beta peptide (Abeta) from these derivatives (PMID: 10993067). APP (CTF-C83) is a carboxy-terminal derivative of APP.
Functions: amyloid-beta binding; amyloid-beta formation
Disease: APP is involved in Alzheimer's disease.
Drugs: Aducanumab reduced brain amyloid-beta plaques in a time- and dose-dependent manner and a slowed decline in cognition in the high-dose treated group. It has been the first drug targeting the AD pathologic hallmark and has effectively reduced the clinical progression of the disease, however, was only effective in the mild or early stages of AD (PMID: 36775284). Lecanemab (Leqembi) did not slow cognitive decline in APOE4 carriers; rather, it enhanced the decline in study participants with 2 APOE4 genes (PMID: 37676096).
